SPTB
Organism: Homo sapiens

Complexes listed under this subunit:
SPTB x2 [PDB; PDB:3f57]
Erythrocytic spectrin: SPTA1 x2, SPTB x2 [ComplexPortal, PDB, SIGNOR; PMID 20197550, 14755292, 12820899; PDB:3lbx]